Reaction: 69 hexadecanoate (MNXM108) + 100 sn-glycero-3-phospho-(1'-rac-glycerol) (MNXM1106891) + 2 octadecanoate (MNXM236) + 13 tetradecanoate (MNXM314) + 6 Octadecatetraenoic acid (n-C18:4) (MNXM588430) + 3 octadecenoate (MNXM65309) + 3 octadecynoic acid (MNXM65318) + 4 hexadecenoate (MNXM900) = 2 acyl-glycerolphosphoglycerol (S. typhimurium) (MNXM491060) + 100 H2O (WATER)
Not balanced or not checked.
Compounds:
- hexadecanoate (MNXM108; chebi:7896), C16H31O2, charge -1, SMILES CCCCCCCCCCCCCCCC(=O)[O-]
- sn-glycero-3-phospho-(1'-rac-glycerol) (MNXM1106891; chebi:84515), C6H14O8P, charge -1, SMILES O=P([O-])(OCC(O)CO)OC[C@H](O)CO
- octadecanoate (MNXM236; chebi:25629), C18H35O2, charge -1, SMILES CCCCCCCCCCCCCCCCCC(=O)[O-]
- tetradecanoate (MNXM314; chebi:30807), C14H27O2, charge -1, SMILES CCCCCCCCCCCCCC(=O)[O-]
- Octadecatetraenoic acid (n-C18:4) (MNXM588430; seedM:cpd29719)
- octadecenoate (MNXM65309; chebi:78049), CO2*, charge -1, SMILES [*]C(=O)[O-]
- octadecynoic acid (MNXM65318; chebi:36034)
- hexadecenoate (MNXM900; seedM:cpd15237)
- acyl-glycerolphosphoglycerol (S. typhimurium) (MNXM491060; seedM:cpd29708)
- H2O (WATER; mnx:WATER), H2O, charge 0, SMILES [H]O[H]

The same reaction in each source database:
- ModelSEED: H2O + 0.02 acyl-glycerolphosphoglycerol (S. typhimurium) = H+ + 0.69 Palmitate + 0.02 ocdca + Glycerophosphoglycerol + 0.13 Myristic acid + 0.04 hexadecenoate + 0.03 octadecenoate + 0.03 octadecynoate + 0.06 Octadecatetraenoic acid (n-C18:4)

Names: Lysophospholipase L (acyl-glycerophosphoglycerol); LPLIPA1_ST2

Source identifiers: ModelSEED rxn30489
MetaNetX MNXR179233
